Pathway figure: Cytoplasmic TRAF4 contributes to the activation of p70s6k signaling pathway in breast cancer
Paper: Cytoplasmic TRAF4 contributes to the activation of p70s6k signaling pathway in breast cancer. Hua-Yan Ren, et al. Oncotarget. 2015 Feb;6(6):4080-4096. PMC4414174, F9
Possible Homo sapiens genes, matched automatically to the figure's text: TRAF2, TRAF4, MTOR

Caption: . Schematic representation of the proposed mechanism, linking TRAF4 to activation of p70s6k/S6 signaling pathway in the control of cell proliferation.
